Comparative Review of the Cell Biology, Biochemistry, and Genetics of Lactose Synthesis
A Comparative Review of the Cell Biology, Biochemistry, and Genetics of Lactose Synthesis. Anna Sadovnikova, et al. J Mammary Gland Biol Neoplasia. 2021;26(2):181-196. PMC8236053, F2

A schematic representation of the biochemical and cellular requirements for lactose synthesis. Glucose and non-glucose precursors are taken up by the mammary epithelial cell at its basolateral surface. Some glucose is shuttled directly to the Golgi while other glucose and non-glucose precursors are converted to UDP-galactose through a series of enzymatic reactions. The 3.9 kilobase B4GALT1 mRNA is preferentially and abundantly transcribed and translated during lactation relative to the 4.1 kilobase B4GALT1 mRNA. Some LALBA is glycosylated in the smooth endoplasmic reticulum. The lactose synthase complex is formed by B4GALT1 and LALBA in the Golgi, which then joins glucose and UDP-galactose to form lactose while the UMP moiety is recycled. Lactose, LALBA, and B4GALT1 within vesicles are secreted by exocytosis, and are guided and supported by microtubules and microfilaments. Abbreviations: Aquaporin 3 (AQP3), α-lactalbumin (LALBA), β-1,4-galactosyltransferase-1 gene (B4GALT1), calcium (Ca), dihydroxyacetone phosphate (DAP), endoplasmic reticulum (ER), galactose (Gal), glucose (Glc), glucose transporter 1 (GLUT1), glycerol (glyc), glycerol kinase (GK), glyceraldehyde-3-phosphate dehydrogenase (G3PD), hexokinase (HK), kilobases (kb), manganese (Mn), messenger ribonucleic acid (mRNA), pentose phosphate pathway (PPP), phosphoglucomutase (PGM), UDP-glucose-pyrophosphorylase 2 (UGP2), phosphate (P), solute carrier family 35 A2 (SLC35A2), uridine diphosphate (UDP), uridyl monophosphate (UDP), UDP-glucose 4-epimerase (GALE)

Possible Homo sapiens genes, matched automatically to the figure's text: AQP3, B4GALT1, DAP, LALBA, PGM1, UGP2, GALE, GAL
Possible Mus musculus genes, matched automatically to the figure's text: Aqp3, B4galt1, Hk, Dap, Lalba, Pgm1, Ugp2, Gale, Gal
